Equation: 5'-deoxyadenosine + H2O + H(+) = 5'-deoxyinosine + NH4(+)
Left side:
- 5'-deoxyadenosine: CHEBI:17319; formula C10H13N5O3, charge 0; SMILES C[C@H]1O[C@@H](n2cnc3c(N)ncnc32)[C@H](O)[C@@H]1O
- H2O [water]: CHEBI:15377; formula H2O, charge 0; SMILES O
- H(+) [hydron]: CHEBI:15378; formula H, charge 1; SMILES [H+]
Right side:
- 5'-deoxyinosine: CHEBI:82775; formula C10H12N4O4, charge 0; SMILES C[C@H]1O[C@@H](n2cnc3c(O)ncnc32)[C@H](O)[C@@H]1O
- NH4(+) [ammonium]: CHEBI:28938; formula H4N, charge 1; SMILES [NH4+]
Reaction SMILES (left to right): C[C@H]1O[C@@H](N2C=NC3=C(N)N=CN=C32)[C@H](O)[C@@H]1O.[H]O[H].[H+]>>C[C@H]1O[C@@H](N2C=NC3=C(O)N=CN=C32)[C@H](O)[C@@H]1O.[H][N+]([H])([H])[H]
Status: approved, chemically balanced.

Enzymes curated in Swiss-Prot (18 proteins, 18 organisms):
- Methanocaldococcus jannaschii (strain ATCC 43067 / DSM 2661 / JAL-1 / JCM 10045 / NBRC 100440) (Methanococcus jannaschii): dadD (Q58936; physiological direction left-to-right; experimental; PMID:24375099)
- Methanobrevibacter smithii (strain ATCC 35061 / DSM 861 / OCM 144 / PS): dadD (A5UMN6; physiological direction left-to-right; by sequence model)
- Methanococcoides burtonii (strain DSM 6242 / NBRC 107633 / OCM 468 / ACE-M): dadD (Q12WS1; physiological direction left-to-right; by sequence model)
- Methanococcus aeolicus (strain ATCC BAA-1280 / DSM 17508 / OCM 812 / Nankai-3): dadD (A6UUG9; physiological direction left-to-right; by sequence model)
- Methanococcus maripaludis (strain C5 / ATCC BAA-1333): dadD (A4FW32; physiological direction left-to-right; by sequence model)
- Methanococcus maripaludis (strain C6 / ATCC BAA-1332): dadD (A9A9H3; physiological direction left-to-right; by sequence model)
- Methanococcus maripaludis (strain C7 / ATCC BAA-1331): dadD (A6VH76; physiological direction left-to-right; by sequence model)
- Methanococcus maripaludis (strain DSM 14266 / JCM 13030 / NBRC 101832 / S2 / LL): dadD (Q6LX61; physiological direction left-to-right; by sequence model)
- Methanococcus vannielii (strain ATCC 35089 / DSM 1224 / JCM 13029 / OCM 148 / SB): dadD (A6UQD4; physiological direction left-to-right; by sequence model)
- Methanopyrus kandleri (strain AV19 / DSM 6324 / JCM 9639 / NBRC 100938): dadD (Q8TYD4; physiological direction left-to-right; by sequence model)
- Methanoregula boonei (strain DSM 21154 / JCM 14090 / 6A8): dadD (A7I6C5; physiological direction left-to-right; by sequence model)
- Methanosarcina acetivorans (strain ATCC 35395 / DSM 2834 / JCM 12185 / C2A): dadD (Q8TRA4; physiological direction left-to-right; by sequence model)
- Methanosarcina barkeri (strain Fusaro / DSM 804): dadD (Q466Q9; physiological direction left-to-right; by sequence model)
- Methanosarcina mazei (strain ATCC BAA-159 / DSM 3647 / Goe1 / Go1 / JCM 11833 / OCM 88) (Methanosarcina frisia): dadD (Q8PUQ3; physiological direction left-to-right; by sequence model)
- Methanosphaera stadtmanae (strain ATCC 43021 / DSM 3091 / JCM 11832 / MCB-3): dadD (Q2NHL6; physiological direction left-to-right; by sequence model)
- Methanospirillum hungatei JF-1 (strain ATCC 27890 / DSM 864 / NBRC 100397 / JF-1): dadD (Q2FRU6; physiological direction left-to-right; by sequence model)
- Methanothermobacter thermautotrophicus (strain ATCC 29096 / DSM 1053 / JCM 10044 / NBRC 100330 / Delta H) (Methanobacterium thermoautotrophicum): dadD (O27549; physiological direction left-to-right; by sequence model)
- Methanothrix thermoacetophila (strain DSM 6194 / JCM 14653 / NBRC 101360 / PT) (Methanosaeta thermophila): dadD (A0B7V2; physiological direction left-to-right; by sequence model)

Literature: PMID:10718633

Enzyme classification: EC 3.5.4.41, 5'-deoxyadenosine deaminase
Gene Ontology function: GO:0090613 5'-deoxyadenosine deaminase activity
Cross-references: MetaCyc RXN-15568; KEGG R11094
Rhea entry RHEA:42892.
